RPS6KA1 (ribosomal protein S6 kinase, 90kDa, polypeptide 1)
Signalling relations curated in SPIKE. Organism: Homo sapiens.

- Member of: RSK1/2 (family)
- Upstream: ERK activates (+) RPS6KA1 by phosphorylation [Dalby 1998, PMID 9430688] [Zhao 1996, PMID 8939914] [Smith 1999, PMID 9915826] [Grove 1993, PMID 7688567]
- Upstream: MAPK1 activates (+) RPS6KA1 by phosphorylation [Zhao 1996, PMID 8939914] [Smith 1999, PMID 9915826]
- Upstream: MAPK3 activates (+) RPS6KA1 by phosphorylation [Junttila 2008, PMID 18039929]
- Downstream: RPS6KA1 activates (+) RPTOR by phosphorylation [Carri?re 2008, PMID 18722121]
- Downstream: RPS6KA1 inhibits (-) DAPK1 by phosphorylation [Anjum 2005, PMID 16213824]
- Downstream: RPS6KA1 inhibits (-) TSC2 by phosphorylation [Kwiatkowski 2005, PMID 16244323]
- Downstream: RPS6KA1 inhibits (-) MITF by phosphorylation [Wu 2000, PMID 10673502]
- Downstream: RPS6KA1 activates (+) MITF by phosphorylation [Wu 2000, PMID 10673502]
- Downstream: RPS6KA1 activates (+) CREB1 by phosphorylation [Blois 2004, PMID 15138267]
- Downstream: RPS6KA1 inhibits (-) BAD by phosphorylation [Junttila 2008, PMID 18039929]
- Interacts with: EIF4B [PMID 16763566]; NFKBIA (IP) [PMID 16189514]; EEF2K [PMID 11500364]; YWHAB (IP) [PMID 12618428, 16189514]; CREB1 (Y2H) [PMID 17145710]